Relations of Homo sapiens RPL10AP2 in Comparative Toxicogenomics Database, through Pathway Commons

RPL10AP2 is affected by DDT [PMID 25014179].